5-Ribosylparomamine
KEGG compound C18002
Also called: Ribosylparomamine

[Properties]
Formula: C17H33N3O11
Exact mass: 455.2115
Mol weight: 455.46

[Reactions]
5''-Phosphoribosylparomamine + H2O <=> 5-Ribosylparomamine + Orthophosphate (R11281, EC 3.1.3.-)
UDP-N-acetyl-alpha-D-glucosamine + 5-Ribosylparomamine <=> UDP + 2'''-N-Acetyl-6'''-deamino-6'''-hydroxyparomomycin II (R11282, EC 2.4.1.-)

[Pathways]
Neomycin, kanamycin and gentamicin biosynthesis (map00524)
Biosynthesis of secondary metabolites (map01110)

[Cross-references]
CAS: 55781-25-4
PubChem: 96024222
